# Rv0275c regulon

Organism: Mycobacterium tuberculosis H37Rv
Source: CoryneRegNet 7

Activated targets (1):
- Rv0275c, transcriptional regulator: site GAAGGCCTCCCGGCGCTGCCG, experimental (Minch et al. 2015), PMID 25581030

Repressed targets (2):
- Rv0276, hypothetical protein: site CGAGACGCAGGTGTCC, experimental (Minch et al. 2015), PMID 25581030
- Rv0520: site ACTGGAAACGGCTGGTACCG, experimental (Minch et al. 2015), PMID 25581030

Regulator gene: transcriptional regulator
